A drug

[Properties]
  Formula: C12H11I3N2O4
  Exact mass: 627.7853
  Mol weight: 627.94

[Efficacy]
  Diagnostic aid (radiopaque medium)

[Interactions]
  DDI search

This drug is Iodamide (JAN/USAN/INN).
KEGG drug D01376
Also called: Jodomiron (TN)

[Classification]
  Anatomical Therapeutic Chemical (ATC) classification > V VARIOUS > V08 CONTRAST MEDIA > V08A X-RAY CONTRAST MEDIA, IODINATED > V08AA Watersoluble, nephrotropic, high osmolar X-ray contrast media > V08AA03 Iodamide

[Comment]
  ATC code: V08AA03
  Chemical structure group: DG01174

[Cross-references]
  CAS: 440-58-4
  PubChem: 7848439
  LigandBox: D01376
  NIKKAJI: J5.741J
